RHEA:35043: N-(4-aminobenzoyl)-L-glutamate(in) = N-(4-aminobenzoyl)-L-glutamate(out)

Left side:
- N-(4-aminobenzoyl)-L-glutamate (inside): CHEBI:60903; formula C12H12N2O5, charge -2; SMILES Nc1ccc(C(=O)N[C@@H](CCC(=O)[O-])C(=O)[O-])cc1
Right side:
- N-(4-aminobenzoyl)-L-glutamate (outside): CHEBI:60903; formula C12H12N2O5, charge -2; SMILES Nc1ccc(C(=O)N[C@@H](CCC(=O)[O-])C(=O)[O-])cc1
Reaction SMILES (left to right): NC1=CC=C(C(=O)N[C@@H](CCC(=O)[O-])C(=O)[O-])C=C1>>NC1=CC=C(C(=O)N[C@@H](CCC(=O)[O-])C(=O)[O-])C=C1
Status: approved, transport across a membrane, chemically balanced.
